m_156_03182016 (BioModels MODEL2204300002): Transport reactions (part 2 of 3)
Organism: an unnamed organism
364 reactions and 141 genes.

107. Fe-enterobactin transport via ABC system (periplasm), EC 3.6.3.34
   ATP [cytosol] + H2O [cytosol] + Fe-enterobactin [periplasm] -> ADP [cytosol] + Fe-enterobactin [cytosol] + H+ [cytosol] + Phosphate [cytosol]
   Genes: PROKKA_02185 or (PROKKA_02185 and PROKKA_02186 and PROKKA_02187)

108. Folate transport via proton simport
   H+ [extracellular space] + Folate [extracellular space] <-> H+ [cytosol] + Folate [cytosol]

109. D-fructose transport via PEP:Pyr PTS
   Phosphoenolpyruvate [cytosol] + D-Fructose [extracellular space] -> D-Fructose 1-phosphate [cytosol] + Pyruvate [cytosol]
   Genes: PROKKA_01806 or PROKKA_01807 or (PROKKA_01805 and PROKKA_01807) or (PROKKA_01806 and PROKKA_01807) or (PROKKA_00666 and PROKKA_00667 and PROKKA_01806)

110. Fructose transport via PEP:Pyr PTS (f6p generating)
   Phosphoenolpyruvate [cytosol] + D-Fructose [extracellular space] -> D-Fructose 6-phosphate [cytosol] + Pyruvate [cytosol]
   Genes: PROKKA_00665 and PROKKA_00666 and PROKKA_00667 and PROKKA_01805

111. Fructose transport via PEP:Pyr PTS (f6p generating) (periplasm)
   Phosphoenolpyruvate [cytosol] + D-Fructose [periplasm] -> D-Fructose 6-phosphate [cytosol] + Pyruvate [cytosol]
   Genes: (PROKKA_00666 and PROKKA_00667 and PROKKA_01805) or (PROKKA_00665 and PROKKA_00666 and PROKKA_00667 and PROKKA_01805)

112. D-fructose transport via PEP:Pyr PTS (periplasm)
   Phosphoenolpyruvate [cytosol] + D-Fructose [periplasm] -> D-Fructose 1-phosphate [cytosol] + Pyruvate [cytosol]
   Genes: PROKKA_01805 or (PROKKA_01805 and PROKKA_01807)

113. Fumarate reversible transport via symport
   Fumarate [extracellular space] + H+ [extracellular space] <-> Fumarate [cytosol] + H+ [cytosol]
   Genes: PROKKA_01377 or PROKKA_01675

114. Sn-glycerol-3-phosphoethanolamine transport via ABC system (periplasm)
   ATP [cytosol] + H2O [cytosol] + Sn-Glycero-3-phosphoethanolamine [periplasm] -> ADP [cytosol] + Sn-Glycero-3-phosphoethanolamine [cytosol] + H+ [cytosol] + Phosphate [cytosol]
   Genes: PROKKA_02003

115. Sn-glycerol-3-phosphoglycerol transport via ABC system (periplasm)
   ATP [cytosol] + H2O [cytosol] + Glycerophosphoglycerol [periplasm] -> ADP [cytosol] + Glycerophosphoglycerol [cytosol] + H+ [cytosol] + Phosphate [cytosol]
   Genes: PROKKA_02003

116. D-galactose transport in via proton symport (periplasm)
   D-Galactose [periplasm] + H+ [periplasm] -> D-Galactose [cytosol] + H+ [cytosol]
   Genes: PROKKA_00270

117. D-galacturonate transport via proton symport, reversible
   D-Galacturonate [extracellular space] + H+ [extracellular space] <-> D-Galacturonate [cytosol] + H+ [cytosol]
   Genes: PROKKA_00105

118. D-glucosamine transport via PEP:Pyr PTS
   Phosphoenolpyruvate [cytosol] + D-Glucosamine [extracellular space] -> D-Glucosamine 6-phosphate [cytosol] + Pyruvate [cytosol]
   Genes: PROKKA_01806 or (PROKKA_00665 and PROKKA_00666 and PROKKA_00667 and PROKKA_01805)

119. D-glucosamine transport via PEP:Pyr PTS (periplasm)
   Phosphoenolpyruvate [cytosol] + D-Glucosamine [periplasm] -> D-Glucosamine 6-phosphate [cytosol] + Pyruvate [cytosol]
   Genes: (PROKKA_00666 and PROKKA_00667 and PROKKA_01805) or (PROKKA_00665 and PROKKA_00666 and PROKKA_00667 and PROKKA_01805)

120. D-glucose transport via ABC system, EC 3.6.3.17
   ATP [cytosol] + H2O [cytosol] + D-Glucose [extracellular space] -> ADP [cytosol] + D-Glucose [cytosol] + H+ [cytosol] + Phosphate [cytosol]
   Genes: PROKKA_02003

121. D-glucose transport via PEP:Pyr PTS
   Phosphoenolpyruvate [cytosol] + D-Glucose [extracellular space] -> D-Glucose 6-phosphate [cytosol] + Pyruvate [cytosol]
   Genes: PROKKA_00575 or PROKKA_01805 or (PROKKA_00575 and PROKKA_01806) or (PROKKA_00665 and PROKKA_00666 and PROKKA_00667 and PROKKA_01805)

122. D-glucose transport via PEP:Pyr PTS (periplasm)
   Phosphoenolpyruvate [cytosol] + D-Glucose [periplasm] -> D-Glucose 6-phosphate [cytosol] + Pyruvate [cytosol]
   Genes: PROKKA_01805 or (PROKKA_00666 and PROKKA_00667 and PROKKA_01805) or (PROKKA_00665 and PROKKA_00666 and PROKKA_00667 and PROKKA_01805)

123. D-glucose transport in via proton symport (periplasm)
   D-Glucose [periplasm] + H+ [periplasm] -> D-Glucose [cytosol] + H+ [cytosol]
   Genes: PROKKA_00270

124. D-glucuronate transport via proton symport, reversible
   D-Glucuronate [extracellular space] + H+ [extracellular space] <-> D-Glucuronate [cytosol] + H+ [cytosol]
   Genes: PROKKA_00105

125. L-glutamine transport via ABC system, EC 3.6.3.21
   ATP [cytosol] + H2O [cytosol] + L-Glutamine [extracellular space] -> ADP [cytosol] + L-Glutamine [cytosol] + H+ [cytosol] + Phosphate [cytosol]
   Genes: PROKKA_01817 or PROKKA_02060 or (PROKKA_00878 and PROKKA_00879 and PROKKA_02059)

126. L-glutamine transport via ABC system (periplasm), EC 3.6.3.21
   ATP [cytosol] + H2O [cytosol] + L-Glutamine [periplasm] -> ADP [cytosol] + L-Glutamine [cytosol] + H+ [cytosol] + Phosphate [cytosol]
   Genes: PROKKA_01586 or PROKKA_02060

127. L-glutamate transport via ABC system, EC 3.6.3.21
   ATP [cytosol] + H2O [cytosol] + L-Glutamate [extracellular space] -> ADP [cytosol] + L-Glutamate [cytosol] + H+ [cytosol] + Phosphate [cytosol]
   Genes: (PROKKA_00876 and PROKKA_00879) or (PROKKA_00879 and PROKKA_02059)

128. L glutamate transport via proton symport  reversible
   L-Glutamate [extracellular space] + H+ [extracellular space] <-> L-Glutamate [cytosol] + H+ [cytosol]
   Genes: PROKKA_00132

129. L-glutamate transport via proton symport, reversible (periplasm)
   L-Glutamate [periplasm] + H+ [periplasm] <-> L-Glutamate [cytosol] + H+ [cytosol]
   Genes: PROKKA_00132

130. L-glutamate transport via ABC system (periplasm), EC 3.6.3.21
   ATP [cytosol] + H2O [cytosol] + L-Glutamate [periplasm] -> ADP [cytosol] + L-Glutamate [cytosol] + H+ [cytosol] + Phosphate [cytosol]
   Genes: PROKKA_00876 or PROKKA_00879 or PROKKA_02060 or (PROKKA_00876 and PROKKA_00879)

131. Na+/glutamate symport
   L-Glutamate [extracellular space] + Sodium [extracellular space] -> L-Glutamate [cytosol] + Sodium [cytosol]
   Genes: PROKKA_00132

132. Glycine transport via ABC system
   ATP [cytosol] + H2O [cytosol] + Glycine [periplasm] -> ADP [cytosol] + Glycine [cytosol] + H+ [cytosol] + Phosphate [cytosol]
   Genes: PROKKA_00879

133. Glycine reversible transport via proton symport
   Glycine [extracellular space] + H+ [extracellular space] <-> Glycine [cytosol] + H+ [cytosol]
   Genes: PROKKA_00257

134. Glyceraldehyde facilitated diffusion
   D-Glyceraldehyde [extracellular space] <-> D-Glyceraldehyde [cytosol]
   Genes: PROKKA_00639

135. Glycine betaine transport via ABC system
   ATP [cytosol] + H2O [cytosol] + Glycine betaine [extracellular space] -> ADP [cytosol] + Glycine betaine [cytosol] + H+ [cytosol] + Phosphate [cytosol]
   Genes: PROKKA_01586 or (PROKKA_00412 and PROKKA_00413 and PROKKA_00414 and PROKKA_00415)

136. Glycine betaine transport via proton symport, reversible
   Glycine betaine [extracellular space] + H+ [extracellular space] <-> Glycine betaine [cytosol] + H+ [cytosol]
   Genes: PROKKA_01191

137. Sn-Glycerol 3-phosphate transport via ABC system, EC 3.6.3.20
   ATP [cytosol] + H2O [cytosol] + Glycerol 3-phosphate [extracellular space] -> ADP [cytosol] + Glycerol 3-phosphate [cytosol] + H+ [cytosol] + Phosphate [cytosol]
   Genes: PROKKA_02003

138. Sn-Glycerol 3-phosphate transport via ABC system (periplasm), EC 3.6.3.20
   ATP [cytosol] + H2O [cytosol] + Glycerol 3-phosphate [periplasm] -> ADP [cytosol] + Glycerol 3-phosphate [cytosol] + H+ [cytosol] + Phosphate [cytosol]
   Genes: PROKKA_02003

139. Glycolate transport via proton symport, reversible
   Glycolate [extracellular space] + H+ [extracellular space] <-> Glycolate [cytosol] + H+ [cytosol]
   Genes: PROKKA_00372 or PROKKA_01663

140. Glycolate transport via proton symport, reversible (periplasm)
   Glycolate [periplasm] + H+ [periplasm] <-> Glycolate [cytosol] + H+ [cytosol]
   Genes: PROKKA_00372

141. Glycine transport in via proton symport (periplasm)
   Glycine [periplasm] + H+ [periplasm] -> Glycine [cytosol] + H+ [cytosol]
   Genes: PROKKA_00257

142. Guanine reversible transport via proton symport
   Guanine [extracellular space] + H+ [extracellular space] -> Guanine [cytosol] + H+ [cytosol]
   Genes: PROKKA_00424

143. H2O transport via diffusion
   H2O [extracellular space] <-> H2O [cytosol]
   Genes: none (spontaneous)

144. H2O transport via diffusion (extracellular to periplasm)
   H2O [extracellular space] <-> H2O [periplasm]
   Genes: none (spontaneous)

145. H2O transport via diffusion (periplasm)
   H2O [periplasm] <-> H2O [cytosol]
   Genes: none (spontaneous)

146. H2St
   Hydrogen sulfide [extracellular space] <-> Hydrogen sulfide [cytosol]
   Genes: none (spontaneous)

147. Hexadecanoate transport via proton symport
   H+ [periplasm] + Hexadecanoate (n-C16:0) [periplasm] -> H+ [cytosol] + Hexadecanoate (n-C16:0) [cytosol]
   Genes: PROKKA_00268

148. Hexanesulfonate transport via ABC system
   ATP [cytosol] + H2O [cytosol] + Hexanesulfonate [extracellular space] -> ADP [cytosol] + H+ [cytosol] + Phosphate [cytosol] + Hexanesulfonate [cytosol]
   Genes: PROKKA_00438 and PROKKA_00439 and PROKKA_00440

149. Hexanoate transport via proton symport, reversible (periplasm)
   H+ [periplasm] + Hexanoate (n-C6:0) [periplasm] <-> H+ [cytosol] + Hexanoate (n-C6:0) [cytosol]

150. L-histidine transport via ABC system (periplasm), EC 3.6.3.21
   ATP [cytosol] + H2O [cytosol] + L-Histidine [periplasm] -> ADP [cytosol] + H+ [cytosol] + L-Histidine [cytosol] + Phosphate [cytosol]
   Genes: PROKKA_00879 or PROKKA_02060

151. L histidine reversible transport via proton symport
   H+ [extracellular space] + L-Histidine [extracellular space] <-> H+ [cytosol] + L-Histidine [cytosol]
   Genes: PROKKA_01733 or PROKKA_01734

152. L-histidine reversible transport via proton symport (periplasm)
   H+ [periplasm] + L-Histidine [periplasm] <-> H+ [cytosol] + L-Histidine [cytosol]
   Genes: PROKKA_01733

153. Hypoxanthine reversible transport via proton symport
   H+ [extracellular space] + Hypoxanthine [extracellular space] -> H+ [cytosol] + Hypoxanthine [cytosol]
   Genes: PROKKA_00424

154. L-isoleucine transport via ABC system
   ATP [cytosol] + H2O [cytosol] + L-Isoleucine [extracellular space] -> ADP [cytosol] + H+ [cytosol] + L-Isoleucine [cytosol] + Phosphate [cytosol]
   Genes: PROKKA_01382

155. L isoleucine reversible transport via proton symport
   H+ [extracellular space] + L-Isoleucine [extracellular space] <-> H+ [cytosol] + L-Isoleucine [cytosol]
   Genes: PROKKA_00858 or PROKKA_00859

156. L-isoleucine reversible transport via proton symport (periplasm)
   H+ [periplasm] + L-Isoleucine [periplasm] <-> H+ [cytosol] + L-Isoleucine [cytosol]

157. L-isoleucine transport via ABC system (periplasm)
   ATP [cytosol] + H2O [cytosol] + L-Isoleucine [periplasm] -> ADP [cytosol] + H+ [cytosol] + L-Isoleucine [cytosol] + Phosphate [cytosol]
   Genes: PROKKA_00879 or PROKKA_01382

158. Inositol transport in via proton symport
   H+ [extracellular space] + Myo-Inositol [extracellular space] <-> H+ [cytosol] + Myo-Inositol [cytosol]
   Genes: PROKKA_02273

159. Isethionate transport via ABC system
   ATP [cytosol] + H2O [cytosol] + Isethionate [extracellular space] -> ADP [cytosol] + H+ [cytosol] + Phosphate [cytosol] + Isethionate [cytosol]
   Genes: PROKKA_00438 and PROKKA_00439 and PROKKA_00440

160. Potassium transport via uniport (facilitated diffusion)
   Potassium [extracellular space] -> Potassium [cytosol]
   Genes: PROKKA_01049

161. Potassium reversible transport  via proton symport
   H+ [extracellular space] + Potassium [extracellular space] -> H+ [cytosol] + Potassium [cytosol]
   Genes: PROKKA_00286 or (PROKKA_00285 and PROKKA_00286)

162. L-leucine transport via ABC system
   ATP [cytosol] + H2O [cytosol] + L-Leucine [extracellular space] -> ADP [cytosol] + H+ [cytosol] + L-Leucine [cytosol] + Phosphate [cytosol]
   Genes: PROKKA_01382

163. L leucine reversible transport via proton symport
   H+ [extracellular space] + L-Leucine [extracellular space] <-> H+ [cytosol] + L-Leucine [cytosol]
   Genes: PROKKA_00858 or PROKKA_00859

164. L lactate reversible transport via proton symport
   H+ [extracellular space] + L-Lactate [extracellular space] <-> H+ [cytosol] + L-Lactate [cytosol]
   Genes: PROKKA_00372 or PROKKA_01663 or PROKKA_01664

165. L-lactate reversible transport via proton symport (periplasm)
   H+ [periplasm] + L-Lactate [periplasm] <-> H+ [cytosol] + L-Lactate [cytosol]
   Genes: PROKKA_00372

166. L-lysine transport via ABC system (periplasm), EC 3.6.3.21
   ATP [cytosol] + H2O [cytosol] + L-Lysine [periplasm] -> ADP [cytosol] + H+ [cytosol] + L-Lysine [cytosol] + Phosphate [cytosol]
   Genes: PROKKA_00879 or PROKKA_02060

167. L-lysine transport in via proton symport (periplasm)
   H+ [periplasm] + L-Lysine [periplasm] -> H+ [cytosol] + L-Lysine [cytosol]
   Genes: PROKKA_00860

168. L lysine reversible transport via proton symport
   H+ [extracellular space] + L-Lysine [extracellular space] -> H+ [cytosol] + L-Lysine [cytosol]
   Genes: PROKKA_00860

169. L malate reversible transport via proton symport
   H+ [extracellular space] + L-Malate [extracellular space] <-> H+ [cytosol] + L-Malate [cytosol]
   Genes: PROKKA_01377 or PROKKA_01675

170. Alpha ketoglutaratemalate transporter
   2-Oxoglutarate [cytosol] + L-Malate [extracellular space] <-> L-Malate [cytosol] + 2-Oxoglutarate [extracellular space]
   Genes: PROKKA_01377

171. 2 oxoglutarate reversible transport via symport
   2-Oxoglutarate [extracellular space] + H+ [extracellular space] <-> 2-Oxoglutarate [cytosol] + H+ [cytosol]
   Genes: PROKKA_01377

172. Maltose transport via ABC system, EC 3.6.3.19
   ATP [cytosol] + H2O [cytosol] + Maltose [extracellular space] -> ADP [cytosol] + H+ [cytosol] + Maltose [cytosol] + Phosphate [cytosol]
   Genes: PROKKA_02003

173. MALTHPabc
   ATP [cytosol] + H2O [cytosol] + Maltoheptaose [extracellular space] -> ADP [cytosol] + H+ [cytosol] + Maltoheptaose [cytosol] + Phosphate [cytosol]
   Genes: PROKKA_02003

174. Maltohexaose transport via ABC system
   ATP [cytosol] + H2O [cytosol] + Maltohexaose [extracellular space] -> ADP [cytosol] + H+ [cytosol] + Maltohexaose [cytosol] + Phosphate [cytosol]
   Genes: PROKKA_02003

175. Maltohexaose transport via ABC system (periplasm)
   ATP [cytosol] + H2O [cytosol] + Maltohexaose [periplasm] -> ADP [cytosol] + H+ [cytosol] + Maltohexaose [cytosol] + Phosphate [cytosol]
   Genes: PROKKA_02003

176. Maltopentaose transport via ABC system
   ATP [cytosol] + H2O [cytosol] + Maltopentaose [extracellular space] -> ADP [cytosol] + H+ [cytosol] + Maltopentaose [cytosol] + Phosphate [cytosol]
   Genes: PROKKA_02003

177. Maltose transport via PEP:Pyr PTS
   Phosphoenolpyruvate [cytosol] + Maltose [extracellular space] -> Maltose 6'-phosphate [cytosol] + Pyruvate [cytosol]
   Genes: PROKKA_01805 or (PROKKA_00803 and PROKKA_01806)

178. Maltotriose transport via ABC system, EC 3.6.3
   ATP [cytosol] + H2O [cytosol] + Maltotriose [extracellular space] -> ADP [cytosol] + H+ [cytosol] + Maltotriose [cytosol] + Phosphate [cytosol]
   Genes: PROKKA_02003

179. Maltotetraose transport via ABC system, EC 3.6.3
   ATP [cytosol] + H2O [cytosol] + Maltotetraose [extracellular space] -> ADP [cytosol] + H+ [cytosol] + Maltotetraose [cytosol] + Phosphate [cytosol]
   Genes: PROKKA_02003

180. D-mannose transport via PEP:Pyr PTS
   Phosphoenolpyruvate [cytosol] + D-Mannose [extracellular space] -> D-Mannose 6-phosphate [cytosol] + Pyruvate [cytosol]
   Genes: PROKKA_01806 or (PROKKA_00665 and PROKKA_00666 and PROKKA_00667 and PROKKA_01805)

181. D-mannose transport via PEP:Pyr PTS (periplasm)
   Phosphoenolpyruvate [cytosol] + D-Mannose [periplasm] -> D-Mannose 6-phosphate [cytosol] + Pyruvate [cytosol]
   Genes: (PROKKA_00666 and PROKKA_00667 and PROKKA_01805) or (PROKKA_00665 and PROKKA_00666 and PROKKA_00667 and PROKKA_01805)

182. Melibiose transport in via antiport (periplasm)
   Melibiose [cytosol] + H+ [periplasm] -> H+ [cytosol] + Melibiose [periplasm]

183. L-methionine transport via ABC system
   ATP [cytosol] + H2O [cytosol] + L-Methionine [extracellular space] -> ADP [cytosol] + H+ [cytosol] + L-Methionine [cytosol] + Phosphate [cytosol]
   Genes: (PROKKA_01822 and PROKKA_01823) or (PROKKA_01822 and PROKKA_01824)

184. L methionine S oxide transport via ABC system
   ATP [cytosol] + H2O [cytosol] + L Methionine S oxide [extracellular space] -> ADP [cytosol] + H+ [cytosol] + Phosphate [cytosol] + L Methionine S oxide [cytosol]
   Genes: PROKKA_01822 and PROKKA_01823

185. Magnesium transport in/out via permease (no H+)
   Magnesium [extracellular space] -> Magnesium [cytosol]
   Genes: PROKKA_00890 or PROKKA_01857

186. Manganese transport via ABC system, EC 3.6.3.35
   ATP [cytosol] + H2O [cytosol] + Mn2+ [extracellular space] -> ADP [cytosol] + H+ [cytosol] + Mn2+ [cytosol] + Phosphate [cytosol]
   Genes: PROKKA_00994 or PROKKA_02088 or (PROKKA_02085 and PROKKA_02087) or (PROKKA_02087 and PROKKA_02088)

187. Manganese (Mn+2) transport out via proton antiport (periplasm)
   Mn2+ [cytosol] + H+ [periplasm] -> H+ [cytosol] + Mn2+ [periplasm]
   Genes: PROKKA_02037

188. Manganese Mn2 transport via ABC system periplasm, EC 3.6.3.35
   ATP [cytosol] + H2O [cytosol] + Mn2+ [periplasm] -> ADP [cytosol] + H+ [cytosol] + Mn2+ [cytosol] + Phosphate [cytosol]
   Genes: (PROKKA_00533 and PROKKA_00534) or (PROKKA_00996 and PROKKA_01458)

189. Manganese (Mn+2) transport in via proton symport (periplasm)
   H+ [periplasm] + Mn2+ [periplasm] -> H+ [cytosol] + Mn2+ [cytosol]
   Genes: PROKKA_00532 and PROKKA_00533 and PROKKA_00534

190. Molybdate transport via ABC system, EC 3.6.3.29
   ATP [cytosol] + H2O [cytosol] + Molybdate [extracellular space] -> ADP [cytosol] + H+ [cytosol] + Molybdate [cytosol] + Phosphate [cytosol]
   Genes: PROKKA_01991 or PROKKA_01992 or (PROKKA_01991 and PROKKA_01992)

191. Murein polymerizing transglycosylase
   2 Undecaprenyl-diphospho-N-acetylmuramoyl-(N-acetylglucosamine)-L-ala-D-glu-meso-2,6-diaminopimeloyl-D-ala-D-ala [cytosol] -> 2 H+ [cytosol] + 2 Undecaprenyl diphosphate [cytosol] + Two linked disacharide pentapeptide murein units (uncrosslinked, middle of chain) [periplasm]
   Genes: PROKKA_00354 or PROKKA_00713 or (PROKKA_00354 and PROKKA_00713)

192. Methanesulfonate transport via ABC system
   ATP [cytosol] + H2O [cytosol] + Methanesulfonate [extracellular space] -> ADP [cytosol] + H+ [cytosol] + Methanesulfonate [cytosol] + Phosphate [cytosol]
   Genes: PROKKA_00438 and PROKKA_00439 and PROKKA_00440

193. Sodium transport out via ABC system, EC 3.6.3.15, 3.6.3.7
   ATP [cytosol] + H2O [cytosol] + Sodium [cytosol] -> ADP [cytosol] + H+ [cytosol] + Phosphate [cytosol] + Sodium [extracellular space]
   Genes: PROKKA_00106

194. Sodium proton antiporter  HNA is 11
   Sodium [cytosol] + H+ [extracellular space] -> H+ [cytosol] + Sodium [extracellular space]
   Genes: PROKKA_00364 or PROKKA_01926

195. Sodium proton antiporter (H:NA is 2)
   Sodium [cytosol] + 2 H+ [extracellular space] -> 2 H+ [cytosol] + Sodium [extracellular space]
   Genes: PROKKA_02124

196. Sodium proton antiporter (H:NA is 2) (periplasm)
   Sodium [cytosol] + 2 H+ [periplasm] -> 2 H+ [cytosol] + Sodium [periplasm]
   Genes: PROKKA_02124

197. Sodium transport out via proton antiport (cytoplasm to periplasm)
   Sodium [cytosol] + H+ [periplasm] -> H+ [cytosol] + Sodium [periplasm]
   Genes: PROKKA_00675

198. Ammonia reversible transport
   Ammonium [extracellular space] <-> Ammonium [cytosol]
   Genes: none (spontaneous)

199. Ammonia transport via diffusion (extracellular to periplasm)
   Ammonium [extracellular space] <-> Ammonium [periplasm]
   Genes: none (spontaneous)

200. Ammonia reversible transport (periplasm)
   Ammonium [periplasm] <-> Ammonium [cytosol]
   Genes: none (spontaneous)

201. Nitric Oxide reductase (cytochrome b) periplasmic
   Menaquinol 8 [cytosol] + 2 Nitric oxide [periplasm] -> Menaquinone 8 [cytosol] + H2O [periplasm] + Nitrous oxide [periplasm]
   Genes: PROKKA_01181

202. Nitrious oxide transport (diffusion)
   Nitrous oxide [periplasm] <-> Nitrous oxide [cytosol]
   Genes: none (spontaneous)

203. NO transport (diffusion)
   Nitric oxide [periplasm] <-> Nitric oxide [cytosol]
   Genes: none (spontaneous)

204. O2 transport  diffusion
   O2 [extracellular space] <-> O2 [cytosol]
   Genes: none (spontaneous)

205. Ornithine transport via ABC system, EC 3.6.3.21
   ATP [cytosol] + H2O [cytosol] + Ornithine [extracellular space] -> ADP [cytosol] + H+ [cytosol] + Ornithine [cytosol] + Phosphate [cytosol]
   Genes: PROKKA_01427

206. Phosphatidate transport via ABC system (n-C12:0, periplasm)
   ATP [cytosol] + H2O [cytosol] + 1,2-didodecanoyl-sn-glycerol 3-phosphate [cytosol] -> ADP [cytosol] + H+ [cytosol] + Phosphate [cytosol] + 1,2-didodecanoyl-sn-glycerol 3-phosphate [periplasm]
   Genes: PROKKA_00357

207. Phosphatidate transport via ABC system (n-C14:1, periplasm)
   ATP [cytosol] + H2O [cytosol] + 1,2-ditetradec-7-enoyl-sn-glycerol 3-phosphate [cytosol] -> ADP [cytosol] + H+ [cytosol] + Phosphate [cytosol] + 1,2-ditetradec-7-enoyl-sn-glycerol 3-phosphate [periplasm]
   Genes: PROKKA_00357

208. Phosphatidate transport via ABC system (n-C16:0, periplasm)
   ATP [cytosol] + H2O [cytosol] + 1,2-dihexadecanoyl-sn-glycerol 3-phosphate [cytosol] -> ADP [cytosol] + H+ [cytosol] + Phosphate [cytosol] + 1,2-dihexadecanoyl-sn-glycerol 3-phosphate [periplasm]
   Genes: PROKKA_00357

209. Phosphatidate transport via ABC system (n-C16:1, periplasm)
   ATP [cytosol] + H2O [cytosol] + 1,2-dihexadec-9-enoyl-sn-glycerol 3-phosphate [cytosol] -> ADP [cytosol] + H+ [cytosol] + Phosphate [cytosol] + 1,2-dihexadec-9-enoyl-sn-glycerol 3-phosphate [periplasm]
   Genes: PROKKA_00357

210. Phosphatidate transport via ABC system (n-C18:0, periplasm)
   ATP [cytosol] + H2O [cytosol] + 1,2-dioctadecanoyl-sn-glycerol 3-phosphate [cytosol] -> ADP [cytosol] + H+ [cytosol] + Phosphate [cytosol] + 1,2-dioctadecanoyl-sn-glycerol 3-phosphate [periplasm]
   Genes: PROKKA_00357

211. Phosphatidate transport via ABC system (n-C18:1, periplasm)
   ATP [cytosol] + H2O [cytosol] + 1,2-dioctadec-11-enoyl-sn-glycerol 3-phosphate [cytosol] -> ADP [cytosol] + H+ [cytosol] + Phosphate [cytosol] + 1,2-dioctadec-11-enoyl-sn-glycerol 3-phosphate [periplasm]
   Genes: PROKKA_00357